8-hydroxyeicosatetraenoic acid
Danio rerio, Comparative Toxicogenomics Database, MeSH C047628

8-hydroxyeicosatetraenoic acid results in increased expression of protein:
- pparab, pparg (PMID 15964169)
